L-161982
Rattus norvegicus, Comparative Toxicogenomics Database, MeSH C508711

Interactions in context:
- L-161982 inhibits the reaction [ponasterone A results in decreased activity of CASP3 protein] (PMID 16396944)
- L-161982 promotes the reaction [Puromycin Aminonucleoside results in increased activity of CASP3 protein] (PMID 16396944)
- L-161982 inhibits the reaction [ponasterone A results in increased expression of PTGS2 protein] (PMID 16396944)

Effects on cell and tissue processes:
- L-161982 inhibits the reaction [PTGS2 protein results in decreased apoptotic process], in Kidney Glomerulus, Epithelial Cells (PMID 16396944)
